Candidate Homo sapiens genes, from OCR of the figure and alias matching: TLR1, TLR2, TLR4, TLR6, TLR5, CD14, MYD88, TLR7, TLR3, TLR9, TBK1, IRF3, IRF7

Caption: Toll-like receptor (TLR) signaling pathways. TLR1, TLR2, TLR4, TLR5 and TLR6, are expressed on the plasma membrane to sense the components of bacteria and fungus present in extracellular environments, whereas TLR3, TLR7, TLR8 and TLR9 are present on endosomal membranes in intracellular compartments to sense nucleic acids from microorganisms. TLR engagement activation recruites some adaptoer molecules, such as the myeloid differentiation primary response 88 (MyD88), and then activates mitogen-activated protein kinase (MAPK) and nuclear factor-κB (NF-κB) to produce pro-inflammatory mediators and in another way, TLR4 translocated to the endosome and TLR3 activate TANK-binding kinase 1 (TBK1) via TIR-domain-containing adapter-inducing interferon-β (TRIF)-dependent pathway and then TBK1 phosphorylates interferon (IFN)-regulatory factor (IRF)3, which translocate into the nucleus to produce type I IFNs. TLR5 recognizes flagellin and activates NF-κB through MyD88. TLR 7 and TLR9 activations lead to the phosphorylation of IRF7 via MyD88-dependent pathway and phosphorylated IRF7 also translocates into the nucleus to up-regulate the expression of type I IFNs. TLR7 and TLR9 can also activate NF-κB to induce pro-inflammatory cytokines and chemokines.
Paper: The roles of odontoblasts in dental pulp innate immunity. Hiromichi Yumoto, et al. Jpn Dent Sci Rev. 2018 Aug;54(3):105-117. PMC6094490, Figure 1
Pathway figure: Toll-like receptor (TLR) signaling pathways
